MNXR183863: reaction in the MetaNetX namespace

Reaction: a reduced two electron carrier (MNXM36) + 3-Hydroxyechinenone (MNXM734801) + O2 (MNXM735438) = 3,4'-dihydroxyechinenone (MNXM818641) + Acceptor (MNXM8975) + H2O (WATER)
Not balanced or not checked.
Compounds:
- a reduced two electron carrier (MNXM36; metacycM:Donor-H2), H4*, charge 0, SMILES [H][*]([H])([H])[H]
- 3-Hydroxyechinenone (MNXM734801; chebi:80215), C40H54O2, charge 0, SMILES CC1=C(/C=C/C(C)=C/C=C/C(C)=C/C=C/C=C(C)/C=C/C=C(C)/C=C/C2=C(C)C(=O)[C@@H](O)CC2(C)C)C(C)(C)CCC1
- O2 (MNXM735438; chebi:15379), O2, charge 0, SMILES O=O
- 3,4'-dihydroxyechinenone (MNXM818641; metacycM:CPD-20428), C40H54O3, charge 0, SMILES CC1=C(/C=C/C(C)=C/C=C/C(C)=C/C=C/C=C(C)/C=C/C=C(C)/C=C/C2=C(C)C(O)CCC2(C)C)C(C)(C)CC(O)C1=O
- Acceptor (MNXM8975; keggC:C00028)
- H2O (WATER; mnx:WATER), H2O, charge 0, SMILES [H]O[H]

The same reaction in each source database:
- MetaCyc RXN-18970: 3-hydroxyechinenone + dioxygen + a reduced two electron carrier => 3,4'-dihydroxyechinenone + H2O + an oxidized electron carrier
- ModelSEED rxn41109: O2 + 3-hydroxy-4-keto-beta,beta-carotene + Donor-H2 = H2O + Acceptor + 3,4'-dihydroxy-4-keto-beta,beta-carotene
